iCstrKCNa01FB23 (BioModels MODEL2304270005): Glycolysis / Gluconeogenesis
Organism: Corynebacterium striatum
11 reactions and 15 genes.

- Acetaldehyde + H2O + NAD+ → Acetate + 2 H+ + NADH in the cytosol. Aldehyde dehydrogenase (acetaldehyde, NAD) (EC 1.2.1.5), encoded by WP_005529733 or WP_086890509.
- Acetaldehyde + H2O + NADP+ → Acetate + 2 H+ + NADPH in the cytosol. Aldehyde dehydrogenase (acetaldehyde, NADP) (EC 1.2.1.5), encoded by WP_005529733.
- L-Lactate + NAD+ ⇌ H+ + NADH + Pyruvate in the cytosol. L-lactate dehydrogenase (EC 1.1.1.27), encoded by WP_086892323.
- ATP + Oxaloacetate → ADP + CO2 + Phosphoenolpyruvate in the cytosol. Phosphoenolpyruvate carboxykinase (EC 4.1.1.49), encoded by WP_086890610.
- D-Glycerate 2-phosphate ⇌ H2O + Phosphoenolpyruvate in the cytosol. Enolase (EC 4.2.1.11), encoded by WP_086891700.
- ADP + H+ + Phosphoenolpyruvate → ATP + Pyruvate in the cytosol. Pyruvate kinase (EC 2.7.1.40), encoded by WP_086892003 or WP_086892379.
- Dihydroxyacetone phosphate ⇌ Glyceraldehyde 3-phosphate in the cytosol. Triose-phosphate isomerase (EC 5.3.1.1), encoded by WP_046645945.
- Glyceraldehyde 3-phosphate + NAD+ + Phosphate ⇌ 3-Phospho-D-glyceroyl phosphate + H+ + NADH in the cytosol. Glyceraldehyde-3-phosphate dehydrogenase (EC 1.2.1.59), encoded by WP_086891444 or WP_086891717.
- 3-Phospho-D-glycerate + ATP ⇌ 3-Phospho-D-glyceroyl phosphate + ADP in the cytosol. Phosphoglycerate kinase (EC 2.7.2.3), encoded by WP_086891443.
- D-Glycerate 2-phosphate ⇌ 3-Phospho-D-glycerate in the cytosol. Phosphoglycerate mutase (EC 5.4.2.12), encoded by WP_086890577 or WP_086892122 or WP_086892498.
- 3-Phospho-D-glycerate ⇌ D-Glycerate 2-phosphate in the cytosol. Phosphoglycerate mutase (EC 5.4.2.12), encoded by WP_086890896.

Genes: WP_005529733, WP_086890509, WP_086891700, WP_086891444, WP_086891717, WP_086892323, WP_086891443, WP_086890577, WP_086892122, WP_086892498, WP_086890896, WP_086890610, WP_086892003, WP_086892379, WP_046645945